Reaction: 1-R,S-trans-Dichlorochrysanthemic acid + (3-phenoxyphenyl)methanol = 1-RS-trans-Permethrin + H2O
Not balanced or not checked.

The same reaction in each source database:
- SABIO-RK: H2O + 1-RS-trans-Permethrin = 3-Phenoxybenzyl alcohol + 1-R,S-trans-Dichlorochrysanthemic acid

Names: carboxylesterase
EC numbers: 3.1.1.1 (carboxylesterase)
Source identifiers: SABIO-RK 9981
MetaNetX MNXR134166
